MNXR153845: 2 5 diketo D gluconate transport via proton symport reversible periplasm

Reaction: PMF (MNXM01) [side 1] + 2,5-didehydro-D-gluconate (MNXM936) [side 1] = PMF (MNXM01) [side 2] + 2,5-didehydro-D-gluconate (MNXM936) [side 2]
Mass and charge balanced. Transport between compartments.
Compounds:
- PMF (MNXM01; mnx:PMF), H, charge 1, SMILES [H+]
- 2,5-didehydro-D-gluconate (MNXM936; chebi:11449), C6H7O7, charge -1, SMILES O=C([O-])C(=O)[C@@H](O)[C@H](O)C(=O)CO

The same reaction in each source database:
- BiGG 25DKGLCNt2rpp (2 5 diketo D gluconate transport via proton symport reversible periplasm): 2,5-diketo-D-gluconate [cytosol] + H+ [cytosol] = H+ [periplasm] + 2,5-diketo-D-gluconate [periplasm]
